(-)-deoxypodophyllotoxin synthase
Rhea reaction RHEA:48744

Enzyme classification: EC 1.14.20.8, (-)-deoxypodophyllotoxin synthase
Equation: (-)-yatein + 2-oxoglutarate + O2 = (-)-deoxypodophyllotoxin + succinate + CO2 + H2O
Participants:
- (-)-yatein [dihydroanhydropodorhizol]: CHEBI:4553; formula C22H24O7, charge 0; SMILES COc1cc(C[C@H]2C(=O)OC[C@@H]2Cc2ccc3c(c2)OCO3)cc(OC)c1OC
- 2-oxoglutarate [2-oxoglutarate(2−)]: CHEBI:16810; formula C5H4O5, charge -2; SMILES O=C([O-])CCC(=O)C(=O)[O-]
- O2 [dioxygen]: CHEBI:15379; formula O2, charge 0; SMILES O=O
- (-)-deoxypodophyllotoxin [deoxypodophyllotoxin]: CHEBI:4429; formula C22H22O7, charge 0; SMILES COc1cc([C@@H]2c3cc4c(cc3C[C@H]3COC(=O)[C@@H]32)OCO4)cc(OC)c1OC
- succinate [succinate(2−)]: CHEBI:30031; formula C4H4O4, charge -2; SMILES O=C([O-])CCC(=O)[O-]
- CO2 [carbon dioxide]: CHEBI:16526; formula CO2, charge 0; SMILES O=C=O
- H2O [water]: CHEBI:15377; formula H2O, charge 0; SMILES O
Reaction SMILES (left to right): COC1=CC(C[C@H]2C(=O)OC[C@@H]2CC2=CC3=C(C=C2)OCO3)=CC(OC)=C1OC.O=C([O-])CCC(=O)C(=O)[O-].O=O>>[H][C@]12COC(=O)[C@]1([H])[C@H](C1=CC(OC)=C(OC)C(OC)=C1)C1=C(/C=C3/OCO/C3=C/1)C2.O=C([O-])CCC(=O)[O-].O=C=O.[H]O[H]
Status: approved, chemically balanced.
Cross-references: MetaCyc RXN-16344; KEGG R11210

Enzymes curated in Swiss-Prot (1 proteins, 1 organisms):
- Sinopodophyllum hexandrum (Himalayan may apple) (Podophyllum hexandrum): 2-ODD, Deoxypodophyllotoxin synthase (A0A0N9HQ36; physiological direction left-to-right; experimental; PMID:26359402)

Literature: PMID:26359402
